HmgQ regulon
Shewanella pealeana ATCC 700345, RegPrecise 3

Biological process: Tyrosine degradation
Effector: 4-hydroxyphenylpyruvate
Regulator family: LysR
Regulator locus tag: Spea_1875
Regulog: HmgQ - Shewanellaceae
Regulator type: Transcription factor
Regulation mode: activator (repressor)
Size: 3 genes in 2 operons
Method: comparative genomics reconstruction; positions are relative to the first gene's start codon

Regulated operons:
- hmgQ. Site: ATCATATTTTTAGAT at -46 (score 5). Genes: hmgQ (Spea_1875): Tyrosine degradation transcriptional regulator, LysR family.
- hmgA-hpd. Site: ATCTAAAAATATGAT at -124 (score 5). Genes: hmgA (Spea_1874): Homogentisate 1,2-dioxygenase (EC 1.13.11.5); hpd (Spea_1873): 4-hydroxyphenylpyruvate dioxygenase (EC 1.13.11.27).
